Apoptosis and Autophagy: Current Understanding in Tick–Pathogen Interactions
Apoptosis and Autophagy: Current Understanding in Tick–Pathogen Interactions. Xin-Ru Wang, et al. Front Cell Infect Microbiol. 2022;12:784430. PMC8829008, F2

Overview of apoptosis and autophagy research on tick-borne obligate intracellular pathogens. (A) Manipulation of apoptosis. In the vertebrate host (left) the C-terminal fragment of the Anaplasma phagocytophilum effector Ats-1 localizes to the host mitochondria where it inhibits apoptosis. A large number of kinases and pro-/anti-apoptotic factors (shown in pale blue box) also show changes in expression during A. phagocytophilum infection. Rickettsia rickettsii infection leads to NF-κB activation, inhibiting cytochrome c release from mitochondria resulting in downstream inhibition of apoptosis. In the tick vector (right), A. phagocytophilum uses multiple pathways to inhibit apoptosis, including activation of the JAK/STAT pathway, down-regulation of mitogen-activated protein kinase (MKK) and apoptosis signal-regulating kinase 1 (ASK1), decreasing FAS expression, and reducing porin expression to inhibit cytochrome c release from the mitochondria. Rickettsia rickettsii prevents caspase 3 activation in order to inhibit apoptosis. Rickettsia parkeri infection is associated with increased mitochondrial cytochrome c release, leading to increased activation of apoptosis, which is essential to its infection of tick cells. (B) Manipulation of autophagy. Experimental evidence only exists from mammalian systems. The N-terminal portion of the A. phagocytophilum effector Ats-1 localizes to the endoplasmic reticulum (ER) where it interacts with Beclin1 to initiate autophagosome formation. Autophagosomes are prevented from trafficking to the lysosome and instead fuse with the bacterial vacuole to deliver membrane and nutrients to A. phagocytophilum. The Etf-1 effector secreted by Erhlichia chaffeensis interacts with Beclin1, Rab5 and the PI3K complex to induce autophagosome formation. The autophagosomes fuse with the Erhlichia-containing vacuole and are prevented from fusing with the lysosome by bacterial interference with the Wnt signalling pathway. During R. parkeri infection of macrophages, ompB shields the rickettsial surface protein ompA from polyubiquitination, preventing its recognition by the autophagy adaptors p62 and NDP52. (C) Challenges and future directions in the research of interactions of intracellular tick-borne pathogens with apoptosis and autophagy pathways.
